Possible Homo sapiens genes, matched automatically to the figure's text: CTH, SLC2A1, MAPK8, MAPK9, MAPK10, COPD, ARCN1, HSPA1A, HSPA1B

Caption: Graphic mechanism. Aqueous CSE stimulation promotes the activation of the JNK pathway thereby promoting the development of COPD, while baicalin can up-regulate the expression of HSP72, which in turn inhibits the activity of the JNK pathway and impedes the development of COPD
Paper: Baicalin alleviates chronic obstructive pulmonary disease through regulation of HSP72-mediated JNK pathway. Dexun Hao, et al. Mol Med. 2021;27:53. PMC8165801, F7
Pathway figure: Baicalin alleviates chronic obstructive pulmonary disease through regulation of HSP72-mediated JNK pathway
